Vtcn1
Organism: Mus musculus
Protein name: V-set domain containing T-cell activation inhibitor 1

Receptors in cell-cell communication lists:
- Btla (B- and T-lymphocyte attenuator): listed by Baccin 2020, ConnectomeDB2025; membrane ligand; curators' verdict: not expressed; PMID 12796776